Organism: Oenococcus oeni (strain ATCC BAA-331 / PSU-1)

Sub-pathway: UMP from uracil
Step 1 of 1: Uracil phosphoribosyltransferase, gene upp (OEOE_1579), UniProt Q04DP1, EC 2.4.2.9
  UMP + diphosphate = 5-phospho-alpha-D-ribose 1-diphosphate + uracil [RHEA:13017]
  Cofactors: Mg(2+)
  Regulation: Allosterically activated by GTP.
  Function: Catalyzes the conversion of uracil and 5-phospho-alpha-D-ribose 1-diphosphate (PRPP) to UMP and diphosphate.
  Evidence for the pathway: by sequence model

Pathway: UMP biosynthesis via salvage pathway (pyrimidine metabolism) in Oenococcus oeni (strain ATCC BAA-331 / PSU-1).
